Curated chemical-gene interactions, Comparative Toxicogenomics Database
Organism: Sus scrofa

Interactions in context:
- [[the compound co-treated with calcium peroxide] results in increased abundance of Oxygen] which results in increased expression of PECAM1 protein (PMID 26053405)
- [[the compound co-treated with calcium peroxide] results in increased abundance of Oxygen] which results in increased expression of VWF protein (PMID 26053405)

Effects on cell and tissue processes:
- [the compound results in increased abundance of Oxygen] inhibits the reaction [Oxygen deficiency results in increased cell death], in Insulin-Secreting Cells (PMID 29051963)
- [[the compound co-treated with calcium peroxide] results in increased abundance of Oxygen] which results in increased positive regulation of vascular wound healing, in Dermis (PMID 26053405)
- [[the compound co-treated with calcium peroxide] results in increased abundance of Oxygen] which results in increased positive regulation of wound healing, spreading of epidermal cells, in Dermis (PMID 26053405)

Compound: sodium percarbonate (MeSH C034738)
